Tocopherol biosynthesis in Oryza sativa subsp. japonica (Rice)

Class: Cofactor biosynthesis

Member: 2-methyl-6-phytyl-1,4-hydroquinone methyltransferase 1, chloroplastic, gene ARSM2 (Os07g0179300), UniProt Q6ZLD3, EC 2.1.1.295
  2-methyl-6-phytyl-1,4-benzene-1,4-diol + S-adenosyl-L-methionine = 2,3-dimethyl-6-phytylbenzene-1,4-diol + S-adenosyl-L-homocysteine + H(+) [RHEA:37979]
  2-methyl-6-(all-trans-nonaprenyl)benzene-1,4-diol + S-adenosyl-L-methionine = plastoquinol-9 + S-adenosyl-L-homocysteine + H(+) [RHEA:37999]
  6-geranylgeranyl-2-methylbenzene-1,4-diol + S-adenosyl-L-methionine = 6-geranylgeranyl-2,3-dimethylbenzene-1,4-diol + S-adenosyl-L-homocysteine + H(+) [RHEA:38007]
  Location: Plastid, chloroplast inner membrane; Single-pass membrane protein
  Function: Involved in a key methylation step in both tocopherols (vitamin E) and plastoquinone synthesis. Catalyzes the conversion of 2-methyl-6-phytyl-1,4-hydroquinone (MPBQ) to 2,3-dimethyl-6-phytyl-1,4-hydroquinone (DMPQ, a substrate for tocopherol cyclase), and 2-methyl-6-solanyl-1,4-benzoquinone (MSBQ) to plastoquinone (By similarity).
Member: Geranylgeranyl diphosphate reductase, chloroplastic, gene CHLP (Os02g0744900), UniProt Q6Z2T6, EC 1.3.1.83
  phytyl diphosphate + 3 NADP(+) = geranylgeranyl diphosphate + 3 NADPH + 3 H(+) [RHEA:26229]
  Location: Plastid, chloroplast
  Function: Catalyzes the reduction of geranylgeranyl diphosphate to phytyl diphosphate, providing phytol for both tocopherol and chlorophyll synthesis.
Member: Homogentisate geranylgeranyltransferase, chloroplastic, gene HGGT (Os06g0646900), UniProt Q0DAK7, EC 2.5.1.116
  homogentisate + (2E,6E,10E)-geranylgeranyl diphosphate + H(+) = 6-geranylgeranyl-2-methylbenzene-1,4-diol + CO2 + diphosphate [RHEA:38003]
  Location: Plastid, chloroplast membrane; Multi-pass membrane protein
  Evidence for the pathway: curator inference
Member: Probable homogentisate phytyltransferase 1, chloroplastic, gene HPT1 (Os06g0658900), UniProt B7FA90, EC 2.5.1.115
  phytyl diphosphate + homogentisate + H(+) = 2-methyl-6-phytyl-1,4-benzene-1,4-diol + CO2 + diphosphate [RHEA:37975]
  Location: Plastid, chloroplast thylakoid membrane; Multi-pass membrane protein
  Function: Involved in the synthesis of tocopherol (vitamin E). Catalyzes the condensation of homogentisate and phytyl diphosphate to form dimethylphytylhydroquinone (By similarity).
Member: Probable homogentisate phytyltransferase 2, chloroplastic, gene HPT2 (Os07g0576000), UniProt Q0D576, EC 2.5.1.115
  phytyl diphosphate + homogentisate + H(+) = 2-methyl-6-phytyl-1,4-benzene-1,4-diol + CO2 + diphosphate [RHEA:37975]
  Location: Plastid, chloroplast thylakoid membrane; Multi-pass membrane protein
  Function: Involved in the synthesis of tocopherol (vitamin E). Catalyzes the condensation of homogentisate and phytyl diphosphate to form dimethylphytylhydrquinone (By similarity).
Member: Probable phytol kinase 2, chloroplastic, gene Os01g0832000, UniProt Q5N9J9, EC 2.7.1.182
  phytol + CTP = phytyl phosphate + CDP + H(+) [RHEA:38055]
  Location: Plastid, chloroplast membrane; Multi-pass membrane protein
  Function: Involved in the activation and reutilization of phytol from chlorophyll degradation in plant metabolism, including tocopherol biosynthesis. Catalyzes the conversion of phytol to phytol monophosphate (PMP) (By similarity).
Member: Probable phytol kinase 1, chloroplastic, gene Os04g0670700, UniProt Q7XR51, EC 2.7.1.182
  phytol + CTP = phytyl phosphate + CDP + H(+) [RHEA:38055]
  Location: Plastid, chloroplast membrane; Multi-pass membrane protein
  Function: Involved in the activation and reutilization of phytol from chlorophyll degradation in plant metabolism, including tocopherol biosynthesis. Catalyzes the conversion of phytol to phytol monophosphate (PMP) (By similarity).
Member: 2-methyl-6-phytyl-1,4-hydroquinone methyltransferase 2, chloroplastic, gene Os12g0615400, UniProt Q2QM69, EC 2.1.1.295
  2-methyl-6-phytyl-1,4-benzene-1,4-diol + S-adenosyl-L-methionine = 2,3-dimethyl-6-phytylbenzene-1,4-diol + S-adenosyl-L-homocysteine + H(+) [RHEA:37979]
  2-methyl-6-(all-trans-nonaprenyl)benzene-1,4-diol + S-adenosyl-L-methionine = plastoquinol-9 + S-adenosyl-L-homocysteine + H(+) [RHEA:37999]
  6-geranylgeranyl-2-methylbenzene-1,4-diol + S-adenosyl-L-methionine = 6-geranylgeranyl-2,3-dimethylbenzene-1,4-diol + S-adenosyl-L-homocysteine + H(+) [RHEA:38007]
  Location: Plastid, chloroplast inner membrane; Single-pass membrane protein
Member: Probable tocopherol cyclase, chloroplastic, gene VTE1 (Os02g0276500), UniProt Q6K7V6
  Location: Plastid, chloroplast, plastoglobule
  Function: Involved in the synthesis of both tocopherols and tocotrienols (vitamin E), which presumably protect photosynthetic complexes from oxidative stress. Catalyzes the conversion of 2-methyl-6-phytyl-1,4-hydroquinone and 2,3-dimethyl-5-phytyl-1,4-hydroquinone (DMPQ) to delta- and gamma-tocopherol respectively. Also converts 2,3-dimethyl-5-geranylgeranyl-1,4-hydroquinone (DMGQ) to gamma-tocotrienol (By similarity).
Member: Probable tocopherol O-methyltransferase, chloroplastic, gene VTE4 (Os02g0701600), UniProt Q6ZIK0, EC 2.1.1.95
  gamma-tocopherol + S-adenosyl-L-methionine = (+)-alpha-tocopherol + S-adenosyl-L-homocysteine + H(+) [RHEA:24012]
  delta-tocotrienol + S-adenosyl-L-methionine = beta-tocotrienol + S-adenosyl-L-homocysteine + H(+) [RHEA:38091]
  gamma-tocotrienol + S-adenosyl-L-methionine = alpha-tocotrienol + S-adenosyl-L-homocysteine + H(+) [RHEA:38095]
  delta-tocopherol + S-adenosyl-L-methionine = beta-tocopherol + S-adenosyl-L-homocysteine + H(+) [RHEA:37991]
  Location: Plastid, chloroplast
